MNXR187373: reaction in the MetaNetX namespace

Reaction: beta-amyrin (MNXM1077) + Reduced flavin (MNXM728242) + O2 (MNXM735438) = Flavin (MNXM729101) + 16alpha-hydroxy-beta-amyrin (MNXM746247) + H2O (WATER)
Not balanced or not checked.
Compounds:
- beta-amyrin (MNXM1077; chebi:10352), C30H50O, charge 0, SMILES CC1(C)CC[C@]2(C)CC[C@]3(C)C(=CC[C@@H]4[C@@]5(C)CC[C@H](O)C(C)(C)[C@@H]5CC[C@]43C)[C@@H]2C1
- Reduced flavin (MNXM728242; seedM:cpd21035), C12H11N4O2*, charge 0, SMILES [*]N1C2=CC(C)=C(C)C=C2NC2C(=O)NC(=O)N=C21
- O2 (MNXM735438; chebi:15379), O2, charge 0, SMILES O=O
- Flavin (MNXM729101; seedM:cpd11630), C12H9N4O2*, charge 0, SMILES [*]N1C2=CC(C)=C(C)C=C2N=C2C(=O)NC(=O)N=C21
- 16alpha-hydroxy-beta-amyrin (MNXM746247; chebi:140655), C30H50O2, charge 0, SMILES CC1(C)CC[C@]2(C)[C@H](O)C[C@]3(C)C(=CC[C@@H]4[C@@]5(C)CC[C@H](O)C(C)(C)[C@@H]5CC[C@]43C)[C@@H]2C1
- H2O (WATER; mnx:WATER), H2O, charge 0, SMILES [H]O[H]
EC numbers: 1.14.14.el

The same reaction in each source database:
- ModelSEED rxn47294: O2 + beta-Amyrin + Reduced flavin = H2O + H+ + Flavin + 16alpha-hydroxy-beta-amyrin
